Reaction: pppGp-his-tRNAs (MNXM1101875) + AMP (MNXM728294) = GTP (MNXM1103553) + App-his-tRNAs (MNXM726501)
Mass and charge balanced.
Compounds:
- pppGp-his-tRNAs (MNXM1101875; seedM:cpd28531), C15H19N5O23P5*2, charge -5, SMILES [*]OP(=O)([O-])O[C@H]1[C@@H](O)[C@H]([*])O[C@@H]1COP(=O)([O-])O[C@H]1[C@@H](O)[C@H](N2C=NC3=C2N=C(N)NC3=O)O[C@@H]1COP(=O)([O-])OP(=O)(O)OP(=O)([O-])[O-]
- AMP (MNXM728294; chebi:456215), C10H12N5O7P, charge -2, SMILES NC1=NC=NC2=C1N=CN2[C@@H]1O[C@H](COP(=O)([O-])[O-])[C@@H](O)[C@H]1O
- GTP (MNXM1103553; chebi:37565), C10H12N5O14P3, charge -4, SMILES NC1=NC2=C(N=CN2[C@@H]2O[C@H](COP(=O)([O-])OP(=O)([O-])OP(=O)([O-])[O-])[C@@H](O)[C@H]2O)C(=O)N1
- App-his-tRNAs (MNXM726501; seedM:cpd22385), C15H19N5O16P3*2, charge -3, SMILES [*]OP(=O)([O-])O[C@H]1[C@@H](O)[C@H]([*])O[C@@H]1COP(=O)([O-])OP(=O)([O-])OC[C@H]1O[C@@H](N2C=NC3=C(N)N=CN=C32)[C@H](O)[C@@H]1O

The same reaction in each source database:
- ModelSEED: GTP + App-his-tRNAs = AMP + H+ + pppGp-his-tRNAs

Names: p-tRNAHis:GTP guanylyltransferase (ATP-hydrolysing); RXN-12504.c; Thg1 (ambiguous); Thg1p (ambiguous); histidine tRNA guanylyltransferase; tRNAHis guanylyltransferase; tRNA(His) guanylyltransferase
EC numbers: 2.7.7.79 (tRNA(His) guanylyltransferase)
Source identifiers: ModelSEED rxn22956
MetaNetX MNXR176437
